KL (klotho)
Signalling relations curated in SPIKE. Organism: Homo sapiens.

Downstream: KL inhibits (-) INSR by dephosphorylation [Russell 2007, PMID 17684529]
Downstream: KL inhibits (-) IGF1R by dephosphorylation [Russell 2007, PMID 17684529]